Network: CDX2-overexpression to transcriptional activation
KEGG network element N00250, Homo sapiens
Type: Variant

[Definition]
CDX2* => (MUC2,CDH17,REG4,ABCB1)

[Steps]
Step 1: CDX2* induces expression of (MUC2,CDH17,REG4,ABCB1).

[Variants]
1045v1 (CDX2*)  CDX2 overexpression

[Genes]
CDX2; caudal type homeobox 2 (GeneID 1045)
MUC2; mucin 2, oligomeric mucus/gel-forming (GeneID 4583)
CDH17; cadherin 17 (GeneID 1015)
REG4; regenerating family member 4 (GeneID 83998)
ABCB1; ATP binding cassette subfamily B member 1 (GeneID 5243)

[Network maps]
Gastric cancer (nt06261)
Transcription (cancer) (nt06240)

[Pathways]
Gastric cancer (hsa05226)

[Diseases]
Gastric cancer (H00018)

[References]
Almeida R et al. Expression of intestine-specific transcription factors, CDX1 and CDX2, in intestinal metaplasia and gastric carcinomas. J Pathol 199:36-40 (2003) doi:10.1002/path.1246
Tan P and Yeoh KG. Genetics and Molecular Pathogenesis of Gastric Adenocarcinoma. Gastroenterology 149:1153-1162.e3 (2015) doi:10.1053/j.gastro.2015.05.059
Yuasa Y. Control of gut differentiation and intestinal-type gastric carcinogenesis. Nat Rev Cancer 3:592-600 (2003) doi:10.1038/nrc1141
Vauhkonen M et al. Pathology and molecular biology of gastric cancer. Best Pract Res Clin Gastroenterol 20:651-74 (2006) doi:10.1016/j.bpg.2006.03.016
